MNXR148145: 1-(1-alkenyl)-sn-glycero-3-phosphoethanolamine aldehydohydrolase

Reaction: an aldehyde (MNXM277) + sn-glycero-3-phosphoethanolamine (MNXM734941) = 1-(1-Alkenyl)-sn-glycero-3-phosphoethanolamine (MNXM730299) + H2O (WATER)
Not balanced or not checked.
Compounds:
- an aldehyde (MNXM277; chebi:17478), CHO*, charge 0, SMILES [*]C=O
- sn-glycero-3-phosphoethanolamine (MNXM734941; chebi:143890), C5H14NO6P, charge 0, SMILES [NH3+]CCOP(=O)([O-])OC[C@H](O)CO
- 1-(1-Alkenyl)-sn-glycero-3-phosphoethanolamine (MNXM730299; keggC:C04635), C7H15NO6P*, charge 0, SMILES [*]/C=C\OC[C@@H](O)COP(=O)(O)OCCN
- H2O (WATER; mnx:WATER), H2O, charge 0, SMILES [H]O[H]
EC numbers: 3.3.2.2 (lysoplasmalogenase); 3.3.2.5 (Transferred entry: 3.3.2.2)

The same reaction in each source database:
- KEGG R03415 (1-(1-alkenyl)-sn-glycero-3-phosphoethanolamine aldehydohydrolase): 1-(1-Alkenyl)-sn-glycero-3-phosphoethanolamine + H2O <=> Aldehyde + sn-Glycero-3-phosphoethanolamine
- ModelSEED rxn06374 (1-(1-Alkenyl)-sn-glycero-3-phosphoethanolamine aldehydohydrolase; R03415): H2O + 1-Alkenylglycerophosphoethanolamine = Glycerophosphoethanolamine + RCHO
